EC 3.1.3.11: fructose-bisphosphatase (BRENDA) (part 3 of 17)
IC50 in Homo sapiens: 0.00082 mM for N-[(7-bromoimidazo[1,2-a]pyridin-5-yl)carbamoyl]-5-(2-methoxyethyl)-4-methylthiophene-2-sulfonamide (pH not specified in the publication, temperature not specified in the publication) [Hebeisen 2011]; 0.0017 mM for 5-(2-methoxyethyl)-4-methyl-N-[[4-(trifluoromethyl)pyridin-2-yl]carbamoyl]thiophene-2-sulfonamide (pH not specified in the publication, temperature not specified in the publication) [Hebeisen 2011]; 0.0018 mM for N-[[6-amino-4-(methylsulfanyl)pyridin-2-yl]carbamoyl]-5-(2-methoxyethyl)-4-methylthiophene-2-sulfonamide (pH not specified in the publication, temperature not specified in the publication) [Hebeisen 2011]; 0.000055 mM for [5-(4-amino-5-bromo-1-cyclopropyl-1H-benzimidazol-2-yl)furan-2-yl]phosphonic acid (pH not specified in the publication, temperature not specified in the publication) [Dang 2010]; 0.000055 mM for [5-[4-amino-7-ethyl-5-fluoro-1-(2-methylpropyl)-1H-benzimidazol-2-yl]furan-2-yl]phosphonic acid (pH not specified in the publication, temperature not specified in the publication) [Dang 2010]; 0.000055 mM for (5-[4-amino-7-[3-(dimethylamino)propyl]-5-fluoro-1-(2-methylpropyl)-1H-benzimidazol-2-yl]furan-2-yl)phosphonic acid (pH not specified in the publication, temperature not specified in the publication) [Dang 2010]; 0.00006 mM for [5-[4-amino-7-cyclopropyl-5-fluoro-1-(2-methylpropyl)-1H-benzimidazol-2-yl]furan-2-yl]phosphonic acid (pH not specified in the publication, temperature not specified in the publication) [Dang 2010]; 0.00007 mM for [5-[4-amino-7-(6-chlorohexyl)-5-fluoro-1-(2-methylpropyl)-1H-benzimidazol-2-yl]furan-2-yl]phosphonic acid (pH not specified in the publication, temperature not specified in the publication) [Dang 2010]; 0.00008 mM for [5-[4-amino-5-fluoro-7-(2-methoxyethyl)-1-(2-methylpropyl)-1H-benzimidazol-2-yl]furan-2-yl]phosphonic acid (pH not specified in the publication, temperature not specified in the publication) [Dang 2010]; 0.00009 mM for [5-[4-amino-5-fluoro-1-(2-methylpropyl)-7-phenyl-1H-benzimidazol-2-yl]furan-2-yl]phosphonic acid (pH not specified in the publication, temperature not specified in the publication) [Dang 2010]; 0.00009 mM for [5-[4-amino-7-(4-chlorophenyl)-5-fluoro-1-(2-methylpropyl)-1H-benzimidazol-2-yl]furan-2-yl]phosphonic acid (pH not specified in the publication, temperature not specified in the publication) [Dang 2010]; 0.0001 mM for [5-[4-amino-5-fluoro-1-(2-methylpropyl)-1H-benzimidazol-2-yl]furan-2-yl]phosphonic acid (pH not specified in the publication, temperature not specified in the publication) [Dang 2010]
IC50 in Homo sapiens: 0.0001 mM for [5-[4-amino-7-chloro-5-fluoro-1-(2-methylpropyl)-1H-benzimidazol-2-yl]furan-2-yl]phosphonic acid (pH not specified in the publication, temperature not specified in the publication) [Dang 2010]; 0.0001 mM for [5-[4-amino-5-fluoro-1-(2-methylpropyl)-7-propyl-1H-benzimidazol-2-yl]furan-2-yl]phosphonic acid (pH not specified in the publication, temperature not specified in the publication) [Dang 2010]; 0.0001 mM for [5-[4-amino-5-fluoro-7-(3-methylbutyl)-1-(2-methylpropyl)-1H-benzimidazol-2-yl]furan-2-yl]phosphonic acid (pH not specified in the publication, temperature not specified in the publication) [Dang 2010]; 0.00013 mM for [5-[4-amino-7-bromo-5-fluoro-1-(2-methylpropyl)-1H-benzimidazol-2-yl]furan-2-yl]phosphonic acid (pH not specified in the publication, temperature not specified in the publication) [Dang 2010]; 0.00015 mM for [5-[4-amino-1-(2-ethylbutyl)-5-fluoro-1H-benzimidazol-2-yl]furan-2-yl]phosphonic acid (pH not specified in the publication, temperature not specified in the publication) [Dang 2010]; 0.00018 mM for [5-[4-amino-5-fluoro-7-(4-fluorophenyl)-1-(2-methylpropyl)-1H-benzimidazol-2-yl]furan-2-yl]phosphonic acid (pH not specified in the publication, temperature not specified in the publication) [Dang 2010]; 0.0002 mM for [5-[4-amino-5-chloro-1-(2-methylpropyl)-1H-benzimidazol-2-yl]furan-2-yl]phosphonic acid (pH not specified in the publication, temperature not specified in the publication) [Dang 2010]; 0.00021 mM for [5-[4-amino-7-(3,3-dimethylbutyl)-5-fluoro-1-(2-methylpropyl)-1H-benzimidazol-2-yl]furan-2-yl]phosphonic acid (pH not specified in the publication, temperature not specified in the publication) [Dang 2010]; 0.000225 mM for [5-[4-amino-6-chloro-5-fluoro-1-(2-methylpropyl)-1H-benzimidazol-2-yl]furan-2-yl]phosphonic acid (pH not specified in the publication, temperature not specified in the publication) [Dang 2010]; 0.00028 mM for [5-[4-amino-7-ethenyl-5-fluoro-1-(2-methylpropyl)-1H-benzimidazol-2-yl]furan-2-yl]phosphonic acid (pH not specified in the publication, temperature not specified in the publication) [Dang 2010]; 0.0004 mM for [5-[4-amino-5-bromo-1-(2-methylpropyl)-1H-benzimidazol-2-yl]furan-2-yl]phosphonic acid (pH not specified in the publication, temperature not specified in the publication) [Dang 2010]; 0.0004 mM for [5-[4-amino-7-bromo-1-(2-methylpropyl)-1H-benzimidazol-2-yl]furan-2-yl]phosphonic acid (pH not specified in the publication, temperature not specified in the publication) [Dang 2010]
IC50 in Homo sapiens: 0.00045 mM for [5-[4-amino-5,7-dichloro-1-(2-methylpropyl)-1H-benzimidazol-2-yl]furan-2-yl]phosphonic acid (pH not specified in the publication, temperature not specified in the publication) [Dang 2010]; 0.0005 mM for [5-[4-amino-5-hydroxy-1-(2-methylpropyl)-1H-benzimidazol-2-yl]furan-2-yl]phosphonic acid (pH not specified in the publication, temperature not specified in the publication) [Dang 2010]; 0.0007 mM for [5-[4-amino-5-methoxy-1-(2-methylpropyl)-1H-benzimidazol-2-yl]furan-2-yl]phosphonic acid (pH not specified in the publication, temperature not specified in the publication) [Dang 2010]; 0.0008 mM for diethyl [5-[4-amino-1-(cyclopropylmethyl)-1H-benzimidazol-2-yl]furan-2-yl]phosphonate (pH not specified in the publication, temperature not specified in the publication) [Dang 2010]; 0.0008 mM for diethyl [5-[4-amino-1-(cyclobutylmethyl)-1H-benzimidazol-2-yl]furan-2-yl]phosphonate (pH not specified in the publication, temperature not specified in the publication) [Dang 2010]; 0.00085 mM for [5-[4-amino-5-fluoro-1-(pentan-3-yl)-1H-benzimidazol-2-yl]furan-2-yl]phosphonic acid (pH not specified in the publication, temperature not specified in the publication) [Dang 2010]; 0.0009 mM for [5-[4-amino-7-chloro-1-(2-methylpropyl)-1H-benzimidazol-2-yl]furan-2-yl]phosphonic acid (pH not specified in the publication, temperature not specified in the publication) [Dang 2010]; 0.001 mM for [5-[4-amino-5,7-dibromo-1-(2-methylpropyl)-1H-benzimidazol-2-yl]furan-2-yl]phosphonic acid (pH not specified in the publication, temperature not specified in the publication) [Dang 2010]; 0.0011 mM for diethyl [5-(4-amino-1-propyl-1H-benzimidazol-2-yl)furan-2-yl]phosphonate (pH not specified in the publication, temperature not specified in the publication) [Dang 2010]; 0.0015 mM for diethyl [5-[4-amino-1-(2-methylpropyl)-1H-benzimidazol-2-yl]furan-2-yl]phosphonate (pH not specified in the publication, temperature not specified in the publication) [Dang 2010]; 0.0015 mM for diethyl [5-[4-amino-1-(cyclopentylmethyl)-1H-benzimidazol-2-yl]furan-2-yl]phosphonate (pH not specified in the publication, temperature not specified in the publication) [Dang 2010]; 0.00185 mM for diethyl [5-[4-amino-1-(3-hydroxybenzyl)-1H-benzimidazol-2-yl]furan-2-yl]phosphonate (pH not specified in the publication, temperature not specified in the publication) [Dang 2010]; 0.002 mM for diethyl (5-[4-amino-1-[(1R,2R)-bicyclo[2.2.1]hept-2-ylamino]-1H-benzimidazol-2-yl]furan-2-yl)phosphonate (pH not specified in the publication, temperature not specified in the publication) [Dang 2010]
IC50 in Homo sapiens: 0.00225 mM for diethyl [5-(4-amino-1-ethyl-1H-benzimidazol-2-yl)furan-2-yl]phosphonate (pH not specified in the publication, temperature not specified in the publication) [Dang 2010]; 0.0025 mM for diethyl [5-[4-amino-1-(cyclohexylmethyl)-1H-benzimidazol-2-yl]furan-2-yl]phosphonate (pH not specified in the publication, temperature not specified in the publication) [Dang 2010]; 0.0025 mM for diethyl [5-[4-amino-1-(biphenyl-4-ylmethyl)-1H-benzimidazol-2-yl]furan-2-yl]phosphonate (pH not specified in the publication, temperature not specified in the publication) [Dang 2010]; 0.0025 mM for [5-[4-amino-5-ethyl-1-(2-methylpropyl)-1H-benzimidazol-2-yl]furan-2-yl]phosphonic acid (pH not specified in the publication, temperature not specified in the publication) [Dang 2010]; 0.003 mM for [5-[4-amino-5-methoxy-1-(2-methylpropyl)-1H-benzimidazol-2-yl]furan-2-yl]phosphonic acid (pH not specified in the publication, temperature not specified in the publication) [Dang 2010]; 0.00325 mM for diethyl [5-[4-amino-1-(cycloheptylmethyl)-1H-benzimidazol-2-yl]furan-2-yl]phosphonate (pH not specified in the publication, temperature not specified in the publication) [Dang 2010]; 0.004 mM for diethyl (5-[4-amino-1-[3-(thiophen-3-ylmethyl)benzyl]-1H-benzimidazol-2-yl]furan-2-yl)phosphonate (pH not specified in the publication, temperature not specified in the publication) [Dang 2010]; 0.0042 mM for diethyl (5-[4-amino-1-[4-(furan-3-ylmethyl)benzyl]-1H-benzimidazol-2-yl]furan-2-yl)phosphonate (pH not specified in the publication, temperature not specified in the publication) [Dang 2010]; 0.005 mM for diethyl [5-(4-amino-1-benzyl-1H-benzimidazol-2-yl)furan-2-yl]phosphonate (pH not specified in the publication, temperature not specified in the publication) [Dang 2010]; 0.006 mM for diethyl [5-(4-amino-1-methyl-1H-benzimidazol-2-yl)furan-2-yl]phosphonate (pH not specified in the publication, temperature not specified in the publication) [Dang 2010]; 0.007 mM for diethyl (5-[4-amino-1-[4-(trifluoromethyl)benzyl]-1H-benzimidazol-2-yl]furan-2-yl)phosphonate (pH not specified in the publication, temperature not specified in the publication) [Dang 2010]; 0.0095 mM for diethyl [5-[4-amino-1-(4-tert-butylbenzyl)-1H-benzimidazol-2-yl]furan-2-yl]phosphonate (pH not specified in the publication, temperature not specified in the publication) [Dang 2010]; 0.01 mM for [5-[4-amino-5-bromo-6,7-dichloro-1-(2-methylpropyl)-1H-benzimidazol-2-yl]furan-2-yl]phosphonic acid (pH not specified in the publication, temperature not specified in the publication) [Dang 2010]
IC50 in Homo sapiens: 0.00001 mM for 2-amino-5-cyclopropylmethyl-4-[2-(5-phosphono)furanyl]-thiazole (pH not specified in the publication, temperature not specified in the publication) [Dang 2011]; 0.000012 mM for 2-amino-5-cyclobutyl-4-[2-(5-phosphono)furanyl]thiazole (pH not specified in the publication, temperature not specified in the publication) [Dang 2011]; 0.000012 mM for 2-amino-5-(2-naphthyl)-4-[2-(5-phosphono)furanyl]thiazole (pH not specified in the publication, temperature not specified in the publication) [Dang 2011]; 0.000013 mM for 2-amino-5-(4-chlorophenyl)-4-[2-(5-phosphono)furanyl]thiazole (pH not specified in the publication, temperature not specified in the publication) [Dang 2011]; 0.000014 mM for [5-[2-amino-5-(ethoxycarbonyl)-1,3-thiazol-4-yl]furan-2-yl]phosphonic acid (pH not specified in the publication, temperature not specified in the publication) [Dang 2011]; 0.000014 mM for [5-(2-amino-5-phenyl-1,3-thiazol-4-yl)furan-2-yl]phosphonic acid (pH not specified in the publication, temperature not specified in the publication) [Dang 2011]; 0.000014 mM for 2-amino-5-(4-methoxycarbonylphenyl)-4-[2-(5-phosphono)-furanyl]thiazole (pH not specified in the publication, temperature not specified in the publication) [Dang 2011]; 0.000015 mM for 2-amino-5-benzyloxycarbonyl-4-[2-(5-phosphono)furanyl]-thiazole (pH not specified in the publication, temperature not specified in the publication) [Dang 2011]; 0.000016 mM for 2-amino-5-(N-morpholinyl)-4-[2-(5-phosphono)furanyl]thiazole (pH not specified in the publication, temperature not specified in the publication) [Dang 2011]; 0.000016 mM for [5-[2-amino-5-(propylsulfanyl)-1,3-thiazol-4-yl]furan-2-yl]phosphonic acid (pH not specified in the publication, temperature not specified in the publication) [Dang 2011]; 0.000016 mM for 2-amino-5-(4-fluorophenyl)-4-[2-(5-phosphono)furanyl]thiazole (pH not specified in the publication, temperature not specified in the publication) [Dang 2011]; 0.000018 mM for 2-amino-5-cyclohexylmethyl-4-[2-(5-phosphono)furanyl]-thiazole (pH not specified in the publication, temperature not specified in the publication) [Dang 2011]; 0.000019 mM for 2-amino-5-cyclopentyl-4-[2-(5-phosphono)furanyl]thiazole (pH not specified in the publication, temperature not specified in the publication) [Dang 2011]; 0.00002 mM for 2-amino-5-cyclopentylmethyl-4-[2-(5-phosphono)furanyl]-thiazole (pH not specified in the publication, temperature not specified in the publication) [Dang 2011]; 0.000021 mM for 2-amino-5-cyclohexyl-4-[2-(5-phosphono)furanyl]thiazole (pH not specified in the publication, temperature not specified in the publication) [Dang 2011]
IC50 in Homo sapiens: 0.000021 mM for 2-amino-5-(3-methoxyphenyl)-4-[2-(5-phosphono)furanyl]-thiazole (pH not specified in the publication, temperature not specified in the publication) [Dang 2011]; 0.000021 mM for 2-amino-5-(4-methylthiophenyl)-4-[2-(5-phosphono)furanyl]-thiazole (pH not specified in the publication, temperature not specified in the publication) [Dang 2011]; 0.000022 mM for 2-amino-5-(4-methoxyphenyl)-4-[2-(5-phosphono)furanyl]-thiazole (pH not specified in the publication, temperature not specified in the publication) [Dang 2011]; 0.000024 mM for 2-amino-5-isopropylthio-4-[2-(5-phosphono)furanyl]thiazole hydrobromide (pH not specified in the publication, temperature not specified in the publication) [Dang 2011]; 0.000024 mM for 2-amino-5-tert-butylthio-4-[2-(5-phosphono)furanyl]thiazole (pH not specified in the publication, temperature not specified in the publication) [Dang 2011]; 0.000025 mM for [5-[2-amino-5-(2-methylpropyl)-1,3-thiazol-4-yl]furan-2-yl]phosphonic acid (pH not specified in the publication, temperature not specified in the publication) [Dang 2011]; 0.000028 mM for 2-amino-5-(2,2,2-trifluoroethyl)-4-[2-(5-phosphono)furanyl]-thiazole (pH not specified in the publication, temperature not specified in the publication) [Dang 2011]; 0.00003 mM for 2-amino-5-isopropyl-4-[2-(5-phosphono)furanyl]thiazole (pH not specified in the publication, temperature not specified in the publication) [Dang 2011]; 0.000032 mM for 2-amino-5-(4-acetylphenyl)-4-[2-(5-phosphono)furanyl]thiazole (pH not specified in the publication, temperature not specified in the publication) [Dang 2011]; 0.000033 mM for 2-amino-5-ethylthio-4-[2-(5-phosphono)furanyl]thiazole (pH not specified in the publication, temperature not specified in the publication) [Dang 2011]; 0.000034 mM for 2-amino-5-(4-phenylphenyl)-4-[2-(5-phosphono)furanyl]thiazole (pH not specified in the publication, temperature not specified in the publication) [Dang 2011]; 0.00004 mM for 2-amino-5-(2-furanyl)-4-[2-(5-phosphono)furanyl]thiazole (pH not specified in the publication, temperature not specified in the publication) [Dang 2011]; 0.000041 mM for 2-amino-5-(4-methanesulfonyl)-4-[2-(5-phosphono)furanyl]thiazole (pH not specified in the publication, temperature not specified in the publication) [Dang 2011]; 0.000043 mM for 2-amino-5-(2-methoxyphenyl)-4-[2-(5-phosphono)furanyl]-thiazole (pH not specified in the publication, temperature not specified in the publication) [Dang 2011]; 0.000044 mM for 2-amino-5-(2-thienyl)-4-[2-(5-phosphono)furanyl]thiazole (pH not specified in the publication, temperature not specified in the publication) [Dang 2011]
IC50 in Homo sapiens: 0.00005 mM for 2-amino-5-bromo-4-[2-(5-phosphono)furanyl]thiazole (pH not specified in the publication, temperature not specified in the publication) [Dang 2011]; 0.000057 mM for 2-amino-5-neopentyl-4-[2-(5-phosphono)furanyl]thiazole (pH not specified in the publication, temperature not specified in the publication) [Dang 2011]; 0.000059 mM for 2-amino-5-benzyl-4-[2-(5-phosphono)furanyl]thiazole (pH not specified in the publication, temperature not specified in the publication) [Dang 2011]; 0.00007 mM for 2-amino-5-chloro-4-[2-(5-phosphono)furanyl]thiazole (pH not specified in the publication, temperature not specified in the publication) [Dang 2011]; 0.00008 mM for 2-bromo-5-isobutyl-4-[2-(5-phosphono)furanyl]thiazole (pH not specified in the publication, temperature not specified in the publication) [Dang 2011]; 0.000088 mM for 2-amino-5-(4-tert-butylphenyl)-4-[2-(5-phosphono)furanyl]-thiazole (pH not specified in the publication, temperature not specified in the publication) [Dang 2011]; 0.0001 mM for 2-methyl-5-isobutyl-4-[2-(5-phosphono)furanyl]-thiazole (pH not specified in the publication, temperature not specified in the publication) [Dang 2011]; 0.0001 mM for 2-amino-5-iodo-4-[2-(5-phosphono)furanyl]thiazole (pH not specified in the publication, temperature not specified in the publication) [Dang 2011]; 0.00012 mM for 2-amino-5-hydroxymethyl-4-[2-(5-phosphono)furanyl]thiazole (pH not specified in the publication, temperature not specified in the publication) [Dang 2011]; 0.00015 mM for 2-amino-5-[(4-morpholinyl)methyl]-4-[2-(5-phosphono)furanyl]-thiazole dihydrobromide (pH not specified in the publication, temperature not specified in the publication) [Dang 2011]; 0.00018 mM for 2-chloro-5-isobutyl-4-[2-(5-phosphono)furanyl]thiazole (pH not specified in the publication, temperature not specified in the publication) [Dang 2011]; 0.00022 mM for 2-hydroxymethyl-5-isobutyl-4-[2-(5-phosphono)furanyl]thiazole (pH not specified in the publication, temperature not specified in the publication) [Dang 2011]; 0.0003 mM for 2-amino-5-phenylthio-4-[2-(5-phosphono)furanyl]thiazole (pH not specified in the publication, temperature not specified in the publication) [Dang 2011]; 0.0004 mM for 2-ethyl-5-isobutyl-4-[2-(5-phosphono)furanyl]thiazole (pH not specified in the publication, temperature not specified in the publication) [Dang 2011]; 0.00045 mM for 2-amino-5-methyl-4-[2-(5-phosphono)furanyl]thiazole (pH not specified in the publication, temperature not specified in the publication) [Dang 2011]
IC50 in Homo sapiens: 0.0005 mM for 5-isobutyl-4-[2-(5-phosphono)furanyl]thiazole (pH not specified in the publication, temperature not specified in the publication) [Dang 2011]; 0.0005 mM for 2-thiocarbamoyl-5-isobutyl-4-[2-(5-phosphono)furanyl]thiazole (pH not specified in the publication, temperature not specified in the publication) [Dang 2011]; 0.0005 mM for 2-amino-5-propyl-4-[2-(5-phosphono)furanyl]thiazole (pH not specified in the publication, temperature not specified in the publication) [Dang 2011]; 0.00056 mM for [5-[5-(2-methylpropyl)-2-phenyl-1,3-thiazol-4-yl]furan-2-yl]phosphonic acid (pH not specified in the publication, temperature not specified in the publication) [Dang 2011]; 0.000858 mM for (5-[2-amino-5-[(propylsulfanyl)carbonyl]-1,3-thiazol-4-yl]furan-2-yl)phosphonic acid (pH not specified in the publication, temperature not specified in the publication) [Dang 2011]; 0.00089 mM for 2-methylthio-5-isobutyl-4-[2-(5-phosphono)furanyl]thiazole (pH not specified in the publication, temperature not specified in the publication) [Dang 2011]; 0.001 mM for 2-methylamino-5-isobutyl-4-[2-(5-hosphono)furanyl]thiazole (pH not specified in the publication, temperature not specified in the publication) [Dang 2011]; 0.0012 mM for 2-vinyl-5-isobutyl-4-[2-(5-phosphono)furanyl]thiazole (pH not specified in the publication, temperature not specified in the publication) [Dang 2011]; 0.0013 mM for 2-amino-4-[1-(3-phosphono)phenyl]thiazole (pH not specified in the publication, temperature not specified in the publication) [Dang 2011]; 0.0017 mM for 2-amino-5-[(N,N-dimethyl)carbamoyl]-4-[2-(5-phosphono)-furanyl]thiazole (pH not specified in the publication, temperature not specified in the publication) [Dang 2011]; 0.002 mM for 2-cyano-5-isobutyl-4-[2-(5-phosphono)furanyl]thiazole (pH not specified in the publication, temperature not specified in the publication) [Dang 2011]; 0.002 mM for 2-amino-4-[2-(6-phosphono)pyridyl]thiazole (pH not specified in the publication, temperature not specified in the publication) [Dang 2011]; 0.00275 mM for 2-carbamoyl-5-isobutyl-4-[2-(5-phosphono)furanyl]thiazole (pH not specified in the publication, temperature not specified in the publication) [Dang 2011]; 0.005 mM for 2-(3-pyridyl)-5-isobutyl-4-[2-(5-phosphono)furanyl]thiazole (pH not specified in the publication, temperature not specified in the publication) [Dang 2011]; 0.008 mM for 2-(2-thienyl)-5-isobutyl-4-[2-(5-phosphono)furanyl]thiazole (pH not specified in the publication, temperature not specified in the publication) [Dang 2011]
IC50 in Homo sapiens: 0.01 mM for 2-acetamido-5-isobutyl-4-[2-(5-phosphono)furanyl]thiazole (pH not specified in the publication, temperature not specified in the publication) [Dang 2011]; 0.01 mM for [5-(2-amino-5-propyl-1,3-thiazol-4-yl)thiophen-2-yl]phosphonic acid (pH not specified in the publication, temperature not specified in the publication) [Dang 2011]; 0.01 mM for 2-amino-5-phenyl-4-[3-(1-phosphono)pyrrolyl]thiazole (pH not specified in the publication, temperature not specified in the publication) [Dang 2011]; 0.01 mM for 2-amino-5-phenyl-4-[2-(5-methyl-4-phosphono)oxazolyl]-thiazole (pH not specified in the publication, temperature not specified in the publication) [Dang 2011]; 0.0135 mM for 2-phenyl-5-isobutyl-4-[2-(5-phosphono)furanyl]thiazole (pH not specified in the publication, temperature not specified in the publication) [Dang 2011]; 0.05 mM for 2-amino-5-propyl-4-phosphonomethoxycarbonylthiazole (pH not specified in the publication, temperature not specified in the publication) [Dang 2011]; 0.08 mM for 2-amino-5-phenyl- 4-[1-(4-fluoro-3-phosphono)phenyl]thiazole (pH not specified in the publication, temperature not specified in the publication) [Dang 2011]; 0.135 mM for 2-amino-5-propyl- 4-[1-(4-methyl-3-phosphono)phenyl]thiazole (pH not specified in the publication, temperature not specified in the publication) [Dang 2011]; 0.21 mM for 2-amino-5-isopropyl- 4-[1-(4-methoxy-3-phosphono)phenyl]-thiazole (pH not specified in the publication, temperature not specified in the publication) [Dang 2011]; 0.25 mM for 2-amino-5-propyl-4-[1-(3-phosphono)phenyl]thiazole (pH not specified in the publication, temperature not specified in the publication) [Dang 2011]; 0.95 mM for 2-amino-5-(2-thienyl)-4-[(N-phosphonomethyl)carbamoyl]-thiazole (pH not specified in the publication, temperature not specified in the publication) [Dang 2011]; 0.00099 mM for 3-ethyl-5-isobutyl-7-nitro-1H-indole-2-carboxylic acid (pH 7.5, 37°C) [Bie 2014]; 0.00132 mM for 6-hydroxy-N-(3-(5-p-tolyl-1,3,4-oxadiazol-2-yl)phenyl)hexanamide (pH 7.5, temperature not specified in the publication) [Liao 2014]; 0.00298 mM for 5-(1H-tetrazol-5-yl)-N-(3-(5-p-tolyl-1,3,4-oxadiazol-2-yl)phenyl)pentanamide (pH 7.5, temperature not specified in the publication) [Liao 2014]; 0.00532 mM for 6-oxo-6-(3-(5-p-tolyl-1,3,4-oxadiazol-2-yl)phenylamino)hexanoic acid (pH 7.5, temperature not specified in the publication) [Liao 2014]; 0.00019 mM for AMP (wild-type, pH 7.4, 25°C, Hill-coefficient 1.34) [Shi 2013]
IC50 in Homo sapiens: 0.00365 mM for AMP (mutant Q32R, pH 7.4, 25°C, Hill-coefficient 0.59) [Shi 2013]; 0.0001 mM for 3-(2-carboxyethyl)-5-ethyl-7-nitro-1H-indole-2-carboxylic acid (37°C, pH 7.5) [Bie 2015]; 0.0001 mM for 3-(2-carboxyethyl)-5-ethyl-7-nitro-1H-indole-2-carboxylicacid (pH 7.5, 37°C, recombinant His-tagged enzyme) [Bie 2015]; 0.00045 mM for 3-(2-carboxyethyl)-5-(2-methylpropyl)-7-nitro-1H-indole-2-carboxylic acid (37°C, pH 7.5) [Bie 2015]; 0.00045 mM for 3-(2-carboxyethyl)-5-isobutyl-7-nitro-1H-indole-2-carboxylic acid (pH 7.5, 37°C, recombinant His-tagged enzyme) [Bie 2015]; 0.00069 mM for 3-(2-carboxyethyl)-4-(2-methylpropyl)-7-nitro-1H-indole-2-carboxylic acid (37°C, pH 7.5) [Bie 2015]; 0.00069 mM for 4-anilino-3-(2-carboxyethyl)-7-nitro-1H-indole-2-carboxylic acid (37°C, pH 7.5) [Bie 2015]; 0.00069 mM for 3-(2-carboxyethyl)-4-isobutyl-7-nitro-1H-indole-2-carboxylic acid (pH 7.5, 37°C, recombinant His-tagged enzyme) [Bie 2015]; 0.00069 mM for 3-(2-carboxyethyl)-7-nitro-4-phenylamino-1H-indole-2-carboxylic acid (pH 7.5, 37°C, recombinant His-tagged enzyme) [Bie 2015]; 0.00088 mM for 3-(2-carboxyethyl)-4-chloro-7-nitro-1H-indole-2-carboxylic acid (37°C, pH 7.5) [Bie 2015]; 0.00088 mM for 3-(2-carboxyethyl)-4-chloro-7-nitro-1H-indole-2-carboxylic acid (pH 7.5, 37°C, recombinant His-tagged enzyme) [Bie 2015]; 0.0011 mM for 3-(2-carboxyethyl)-7-nitro-4-(3-nitrophenyl)-1H-indole-2-carboxylic acid (37°C, pH 7.5) [Bie 2015]; 0.0011 mM for 3-(2-carboxyethyl)-7-nitro-4-(3-nitrophenyl)-1H-indole-2-carboxylic acid (pH 7.5, 37°C, recombinant His-tagged enzyme) [Bie 2015]; 0.00129 mM for 5-bromo-3-(2-carboxyethyl)-7-nitro-1H-indole-2-carboxylic acid (37°C, pH 7.5) [Bie 2015]; 0.00129 mM for 3-(2-carboxyethyl)-5-bromo-7-nitro-1H-indole-2-carboxylic acid (pH 7.5, 37°C, recombinant His-tagged enzyme) [Bie 2015]; 0.00131 mM for 3-(2-carboxyethyl)-4-(3-methoxyanilino)-7-nitro-1H-indole-2-carboxylic acid (37°C, pH 7.5) [Bie 2015]; 0.00131 mM for 3-(2-carboxyethyl)-7-nitro-4-(3-methoxyphenylamino)-1H-indole-2-carboxylic acid (pH 7.5, 37°C, recombinant His-tagged enzyme) [Bie 2015]; 0.0014 mM for 3-(2-carboxyethyl)-7-nitro-4-phenyl-1H-indole-2-carboxylic acid (37°C, pH 7.5) [Bie 2015]; 0.0014 mM for 3-(2-carboxyethyl)-7-nitro-4-phenyl-1H-indole-2-carboxylic acid (pH 7.5, 37°C, recombinant His-tagged enzyme) [Bie 2015]; 0.0016 mM for 5-anilino-3-(2-carboxyethyl)-7-nitro-1H-indole-2-carboxylic acid (37°C, pH 7.5) [Bie 2015]; 0.0016 mM for 3-(2-carboxyethyl)-5-phenylamino-7-nitro-1H-indole-2-carboxylic acid (pH 7.5, 37°C, recombinant His-tagged enzyme) [Bie 2015]
IC50 in Homo sapiens: 0.0017 mM for 3-(2-carboxyethyl)-4-(4-methoxyanilino)-7-nitro-1H-indole-2-carboxylic acid (37°C, pH 7.5) [Bie 2015]; 0.0017 mM for 3-(2-carboxyethyl)-7-nitro-4-(4-methoxyphenylamino)-1H-indole-2-carboxylic acid (pH 7.5, 37°C, recombinant His-tagged enzyme) [Bie 2015]; 0.0018 mM for 3-(2-carboxyethyl)-4-(4-methoxyphenyl)-7-nitro-1H-indole-2-carboxylic acid (37°C, pH 7.5) [Bie 2015]; 0.0018 mM for 3-(2-carboxyethyl)-4-(4-methoxyphenyl)-7-nitro-1H-indole-2-carboxylic acid (pH 7.5, 37°C, recombinant His-tagged enzyme) [Bie 2015]; 0.002 mM for 3-(2-carboxyethyl)-7-nitro-4-(4-nitrophenyl)-1H-indole-2-carboxylic acid (37°C, pH 7.5) [Bie 2015]; 0.002 mM for 3-(2-carboxyethyl)-7-nitro-4-(4-nitrophenyl)-1H-indole-2-carboxylic acid (pH 7.5, 37°C, recombinant His-tagged enzyme) [Bie 2015]; 0.00207 mM for 3-(2-carboxyethyl)-5-chloro-7-nitro-1H-indole-2-carboxylic acid (37°C, pH 7.5) [Bie 2015]; 0.00207 mM for 3-(2-carboxyethyl)-5-chloro-7-nitro-1H-indole-2-carboxylic acid (pH 7.5, 37°C, recombinant His-tagged enzyme) [Bie 2015]; 0.0024 mM for 3-(2-carboxyethyl)-4-(2-fluorophenyl)-7-nitro-1H-indole-2-carboxylic acid (37°C, pH 7.5) [Bie 2015]; 0.0024 mM for 3-(2-carboxyethyl)-4-(4-fluorophenyl)-7-nitro-1H-indole-2-carboxylic acid (37°C, pH 7.5) [Bie 2015]; 0.0024 mM for 3-(2-carboxyethyl)-4-(2-fluorophenyl)-7-nitro-1H-indole-2-carboxylic acid (pH 7.5, 37°C, recombinant His-tagged enzyme) [Bie 2015]; 0.0024 mM for 3-(2-carboxyethyl)-4-(4-fluorophenyl)-7-nitro-1H-indole-2-carboxylic acid (pH 7.5, 37°C, recombinant His-tagged enzyme) [Bie 2015]; 0.00276 mM for 3-(2-carboxyethyl)-4-ethyl-7-nitro-1H-indole-2-carboxylic acid (37°C, pH 7.5) [Bie 2015]; 0.00276 mM for 3-(2-carboxyethyl)-4-ethyl-7-nitro-1H-indole-2-carboxylic acid (pH 7.5, 37°C, recombinant His-tagged enzyme) [Bie 2015]; 0.00517 mM for 3-(2-carboxyethyl)-7-nitro-1H-indole-2-carboxylic acid (37°C, pH 7.5) [Bie 2015]; 0.00517 mM for 3-(2-carboxyethyl)-7-nitro-1H-indole-2-carboxylic acid (pH 7.5, 37°C, recombinant His-tagged enzyme) [Bie 2015]; 0.00522 mM for 3-(2-carboxyethyl)-4-(3-methoxyphenyl)-7-nitro-1H-indole-2-carboxylic acid (37°C, pH 7.5) [Bie 2015]; 0.00522 mM for 3-(2-carboxyethyl)-4-(3-methoxyphenyl)-7-nitro-1H-indole-2-carboxylic acid (pH 7.5, 37°C, recombinant His-tagged enzyme) [Bie 2015]; 0.00527 mM for 3-(2-carboxyethyl)-4-(3-fluorophenyl)-7-nitro-1H-indole-2-carboxylic acid (37°C, pH 7.5) [Bie 2015]; 0.00527 mM for 3-(2-carboxyethyl)-4-(3-fluorophenyl)-7-nitro-1H-indole-2-carboxylic acid (pH 7.5, 37°C, recombinant His-tagged enzyme) [Bie 2015]
IC50 in Homo sapiens: 0.00643 mM for 3-(2-carboxyethyl)-7-nitro-5-phenyl-1H-indole-2-carboxylic acid (37°C, pH 7.5) [Bie 2015]; 0.00643 mM for 3-(2-carboxyethyl)-7-nitro-5-phenyl-1H-indole-2-carboxylic acid (pH 7.5, 37°C, recombinant His-tagged enzyme) [Bie 2015]; 0.05 mM for 3-(2-carboxyethyl)-5-nitro-1H-indole-2-carboxylic acid (above, pH 7.5, 37°C, recombinant His-tagged enzyme) [Bie 2015]; 0.05 mM for 1-benzyl-3-(2-carboxyethyl)-7-nitro-1H-indole-2-carboxylic acid (above, pH 7.5, 37°C, recombinant His-tagged enzyme) [Bie 2015]; 0.05 mM for 3-(2-(ethoxycarbonyl)-7-nitro-1H-indol-3-yl)propanoic acid (above, pH 7.5, 37°C, recombinant His-tagged enzyme) [Bie 2015]; 0.05 mM for 7-amino-3-(2-carboxyethyl)-1H-indole-2-carboxylic acid (above, pH 7.5, 37°C, recombinant His-tagged enzyme) [Bie 2015]; 0.05 mM for 1-(cyclopropyl)methyl-3-(2-carboxyethyl)-7-nitro-1H-indole-2-carboxylic acid (above, pH 7.5, 37°C, recombinant His-tagged enzyme) [Bie 2015]
KM in Homo sapiens: 0.0008 mM for fructose 1,6-diphosphate [Dzugaj 1980]; 0.00077 mM for fructose 1,6-diphosphate [Skalecki 1995]; 0.002 mM for fructose 1,6-diphosphate (alkaline isoenzyme) [Adams 1990]; 0.0034 mM for fructose 1,6-diphosphate (neutral isoenzyme) [Adams 1990]; 0.0013 mM for D-fructose 1,6-bisphosphate (wild-type muscle enzyme, pH 7.5, 37°C) [Rakus 2005a]; 0.0015 mM for D-fructose 1,6-bisphosphate (liver enzyme mutant E20K/M177T/C179Q, pH 7.5, 37°C) [Rakus 2005a]; 0.0015 mM for D-fructose 1,6-bisphosphate (muscle enzyme mutant T177M/Q179C, pH 7.5, 37°C) [Rakus 2005a]; 0.0017 mM for D-fructose 1,6-bisphosphate (muscle enzyme mutant K20E/T177M/Q179C, pH 7.5, 37°C) [Rakus 2005a]; 0.0019 mM for D-fructose 1,6-bisphosphate (liver enzyme mutant M177T/C179Q, pH 7.5, 37°C) [Rakus 2005a]; 0.0019 mM for D-fructose 1,6-bisphosphate (muscle enzyme mutant K20E, pH 7.5, 37°C) [Rakus 2005a]; 0.0021 mM for D-fructose 1,6-bisphosphate (wild-type liver enzyme, pH 7.5, 37°C) [Rakus 2005a]; 0.0023 mM for D-fructose 1,6-bisphosphate (liver enzyme mutant E20K, pH 7.5, 37°C) [Rakus 2005a]; 0.0014 mM for D-fructose 1,6-bisphosphate (mutant DELTA6) [Gizak 2008]; 0.0014 mM for D-fructose 1,6-bisphosphate (mutant DELTA8) [Gizak 2008]; 0.0015 mM for D-fructose 1,6-bisphosphate (mutant DELTA5) [Gizak 2008]; 0.0017 mM for D-fructose 1,6-bisphosphate (wild-type enzyme) [Gizak 2008]; 0.0017 mM for D-fructose 1,6-bisphosphate (wild-type muscle isoenzyme enzyme) [Gizak 2008]; 0.0019 mM for D-fructose 1,6-bisphosphate (mutant DELTA10) [Gizak 2008]; 0.002 mM for D-fructose 1,6-bisphosphate (mutant DELTA3) [Gizak 2008]; 0.0021 mM for D-fructose 1,6-bisphosphate (mutant DELTA4) [Gizak 2008]; 0.0021 mM for D-fructose 1,6-bisphosphate (mutant DELTA7) [Gizak 2008]; 0.0022 mM for D-fructose 1,6-bisphosphate (wild-type liver isoenzyme enzyme) [Gizak 2008]; Michaelis-Menten kinetics [Topaz 2019a]; 0.018 mM for D-fructose 1,6-bisphosphate (pH 7.4, temperature not specified in the publication, wild-type enzyme) [Han 2016]; 0.04 mM for D-fructose 1,6-bisphosphate (pH 7.4, temperature not specified in the publication, mutant enzyme K274L) [Han 2016]
kcat in Homo sapiens: 17.6 s-1 for D-fructose 1,6-bisphosphate (muscle enzyme mutant K20E/T177M/Q179C, pH 7.5, 37°C) [Rakus 2005a]; 18.4 s-1 for D-fructose 1,6-bisphosphate (liver enzyme mutant M177T/C179Q, pH 7.5, 37°C) [Rakus 2005a]; 18.6 s-1 for D-fructose 1,6-bisphosphate (liver enzyme mutant E20K, pH 7.5, 37°C) [Rakus 2005a]; 19.9 s-1 for D-fructose 1,6-bisphosphate (muscle enzyme mutant T177M/Q179C, pH 7.5, 37°C) [Rakus 2005a]; 20.8 s-1 for D-fructose 1,6-bisphosphate (wild-type liver enzyme, pH 7.5, 37°C) [Rakus 2005a]; 21.1 s-1 for D-fructose 1,6-bisphosphate (muscle enzyme mutant K20E, pH 7.5, 37°C) [Rakus 2005a]; 21.7 s-1 for D-fructose 1,6-bisphosphate (liver enzyme mutant E20K/M177T/C179Q, pH 7.5, 37°C) [Rakus 2005a]; 23.4 s-1 for D-fructose 1,6-bisphosphate (wild-type muscle enzyme, pH 7.5, 37°C) [Rakus 2005a]; 0.0014 s-1 for D-fructose 1,6-bisphosphate (mutant DELTA6) [Gizak 2008]; 0.0014 s-1 for D-fructose 1,6-bisphosphate (mutant DELTA8) [Gizak 2008]; 0.0015 s-1 for D-fructose 1,6-bisphosphate (mutant DELTA5) [Gizak 2008]; 0.0019 s-1 for D-fructose 1,6-bisphosphate (mutant DELTA10) [Gizak 2008]; 0.002 s-1 for D-fructose 1,6-bisphosphate (mutant DELTA3) [Gizak 2008]; 0.0021 s-1 for D-fructose 1,6-bisphosphate (mutant DELTA4) [Gizak 2008]; 0.0021 s-1 for D-fructose 1,6-bisphosphate (mutant DELTA7) [Gizak 2008]; 16.7 s-1 for D-fructose 1,6-bisphosphate (wild-type liver isoenzyme enzyme) [Gizak 2008]; 23.5 s-1 for D-fructose 1,6-bisphosphate (wild-type muscle isoenzyme enzyme) [Gizak 2008]; 21.7 s-1 for D-fructose 1,6-bisphosphate (wild-type, pH 7.0, 37°C) [Rakus 2013]; 24.7 s-1 for D-fructose 1,6-bisphosphate (mutant Y57W, pH 7.0, 37°C) [Rakus 2013]
Specific activity in Homo sapiens: 12.9 µmol/min/mg [Dzugaj 1980]

References:
[Dzugaj 1980] Dzugaj, A.; Kochman, M. Purification of human liver fructose-1,6-bisphosphatase (1980), Biochim. Biophys. Acta, 614, 407-412.
[Skalecki 1995] Skalecki, K.; Mularczyk, W.; Dzugaj, A. Kinetic properties of D-fructose-1,6-bisphosphate 1-phosphohydrolase isolated from human muscle (1995), Biochem. J., 310, 1029-1035.
[Adams 1990] Adams, A.; Redden, C.; Menahem, S. Characterization of human fructose 1,6-bisphosphatase in control and deficient tissues (1990), J. Inherit. Metab. Dis., 13, 829-848.
[Rakus 2005a] Rakus, D.; Maciaszczyk, E.; Wawrzycka, D.; Ulaszewski, S.; Eschrich, K.; Dzugaj, A. The origin of the high sensitivity of muscle fructose 1,6-bisphosphatase towards AMP (2005), FEBS Lett., 579, 5577-5581.
[Gizak 2008] Gizak, A.; Maciaszczyk, E.; Dzugaj, A.; Eschrich, K.; Rakus, D. Evolutionary conserved N-terminal region of human muscle fructose 1,6-bisphosphatase regulates its activity and the interaction with aldolase (2008), Proteins, 72, 209-216.
[Hebeisen 2011] Hebeisen, P.; Haap, W.; Kuhn, B.; Mohr, P.; Wessel, H.P.; Zutter, U.; Kirchner, S.; Ruf, A.; Benz, J.; Joseph, C.; Alvarez-Sanchez, R.; Gubler, M.; Schott, B.; Benardeau, A.; Tozzo, E.; Kitas, E. Orally active aminopyridines as inhibitors of tetrameric fructose-1,6-bisphosphatase (2011), Bioorg. Med. Chem. Lett., 21, 3237-3242.
[Dang 2010] Dang, Q.; Kasibhatla, S.R.; Xiao, W.; Liu, Y.; Dare, J.; Taplin, F.; Reddy, K.R.; Scarlato, G.R.; Gibson, T.; van Poelje, P.D.; Potter, S.C.; Erion, M.D. Fructose-1,6-bisphosphatase Inhibitors. 2. Design, synthesis, and structure-activity relationship of a series of phosphonic acid containing benzimidazoles that function as 5-adenosinemonophosphate (AMP) mimics (2010), J. Med. Chem., 53, 441-451.
[Dang 2011] Dang, Q.; Liu, Y.; Cashion, D.K.; Kasibhatla, S.R.; Jiang, T.; Taplin, F.; Jacintho, J.D.; Li, H.; Sun, Z.; Fan, Y.; Dare, J.; Tian, F.; Li, W.; Gibson, T.; Lemus, R.; van Poelje, P.D.; Potter, S.C.; Erion, M.D. Discovery of a series of phosphonic Acid-containing thiazoles and orally bioavailable diamide prodrugs that lower glucose in diabetic animals through inhibition of fructose-1,6-bisphosphatase (2011), J. Med. Chem., 54, 153-165.
[Bie 2014] Bie, J.; Liu, S.; Zhou, J.; Xu, B.; Shen, Z. Design, synthesis and biological evaluation of 7-nitro-1H-indole-2-carboxylic acid derivatives as allosteric inhibitors of fructose-1,6-bisphosphatase (2014), Bioorg. Med. Chem., 22, 1850-1862.
[Liao 2014] Liao, B.R.; He, H.B.; Yang, L.L.; Gao, L.X.; Chang, L.; Tang, J.; Li, J.Y.; Li, J.; Yang, F. Synthesis and structure-activity relationship of non-phosphorus-based fructose-1,6-bisphosphatase inhibitors: 2,5-diphenyl-1,3,4-oxadiazoles (2014), Eur. J. Med. Chem., 83, 15-25.
[Shi 2013] Shi, R.; Chen, Z.Y.; Zhu, D.W.; Li, C.; Shan, Y.; Xu, G.; Lin, S.X. Crystal structures of human muscle fructose-1,6-bisphosphatase: novel quaternary states, enhanced AMP affinity, and allosteric signal transmission pathway (2013), PLoS ONE, 8, e71242.
[Rakus 2013] Rakus, D.; Gizak, A.; Kasprzak, A.A.; Zarzycki, M.; Maciaszczyk-Dziubinska, E.; Dzugaj, A. The mechanism of calcium-induced inhibition of muscle fructose 1,6-bisphosphatase and destabilization of glyconeogenic complex (2013), PLoS ONE, 8, e76669.
[Topaz 2019a] Topaz, G.R.; Epiter-Smith, V.; Robolo, C.; Emad, M.; Ford, V.; Daley, J.; Byron, J.; Stieglitz, K.A. Characterization of recombinant fructose 1,6-bisphosphatase (FBPase) gene mutations evidence of inhibition/activation of FBPase protein by gene mutation (2019), Biosci. Rep., 39, BSR20180960.
[Bie 2015] Bie, J.; Liu, S.; Li, Z.; Mu, Y.; Xu, B.; Shen, Z. Discovery of novel indole derivatives as allosteric inhibitors of fructose-1,6-bisphosphatase (2015), Eur. J. Med. Chem., 90, 394-405 .
[Han 2016] Han, X.; Huang, Y.; Zhang, R.; Xiao, S.; Zhu, S.; Qin, N.; Hong, Z.; Wei, L.; Feng, J.; Ren, Y.; Feng, L.; Wan, J. New insight into the binding modes of TNP-AMP to human liver fructose-1,6-bisphosphatase (2016), Spectrochim. Acta A. Mol. Biomol. Spectrosc., 165, 155-160 .